Nickel
organism not stated, Comparative Toxicogenomics Database, MeSH D009532

Nickel affects the activity of protein:
- KDM4A, KDM4C (PMID 23692052)
- EDN1 (PMID 9352311)

Nickel results in decreased expression of protein:
- ACADVL (PMID 26051273)

Nickel results in increased susceptibility to protein alternative form:
- APP (PMID 21952557)

Nickel results in decreased activity of protein:
- CACNA1H (PMID 23261645)

Nickel binds to protein:
- GLUL (PMID 21254280)

Nickel binds to protein alternative form:
- PRNP (PMID 15722047)

Nickel affects the phosphorylation of protein:
- SRC (PMID 11333182)

Interactions in context:
- Nickel results in increased activity of [ARNT protein binds to HIF1A protein] (PMID 11739637)
- Nickel inhibits the reaction [Manganese results in increased activity of GLUL protein] (PMID 21254280)
- SLC11A2 protein results in increased uptake of Nickel (PMID 16039939)
